C1c-C2b:O1a-*:C1c+C8y-C2c+C8y; C1c-C2c:*-*:C1b+C1c+C5a-C1b+C2b+C5a
KEGG reaction class RC01435 (atom-type changes at the reaction centre, the different atoms and the matched atoms)

## Substrate-product pairs
* E-Phenylitaconyl-CoA / (2S)-[(R)-Hydroxy(phenyl)methyl]succinyl-CoA
* Naphthyl-2-methylene-succinyl-CoA / Naphthyl-2-hydroxymethyl-succinyl CoA

## Reactions
* E-Phenylitaconyl-CoA + H2O <=> (2S)-[(R)-Hydroxy(phenyl)methyl]succinyl-CoA (R05599)
* Naphthyl-2-methylene-succinyl-CoA + H2O <=> Naphthyl-2-hydroxymethyl-succinyl CoA (R06906)

## Pathways
* Toluene degradation (rn00623)
* Naphthalene degradation (rn00626)
* Metabolic pathways (rn01100)
* Microbial metabolism in diverse environments (rn01120)
* Degradation of aromatic compounds (rn01220)

## Orthologs
* (E)-benzylidenesuccinyl-CoA hydratase [EC:4.2.1.180] (K07546)
* naphthyl-2-hydroxymethylsuccinyl-CoA hydratase [EC:4.2.1.-] (K15572)
